Pathway figure: MiTF in osteoclast differentiation
Paper: The underestimated role of the microphthalmia-associated transcription factor (MiTF) in normal and pathological haematopoiesis. Alessia Oppezzo, et al. Cell Biosci. 2021;11:18. PMC7805242, F5
Candidate Homo sapiens genes, from OCR of the figure and alias matching: NFATC1, OSCAR, MITF, DCSTAMP, GPNMB, 100187907, CTSK, CLCN7, OSTM1

Caption: MiTF in osteoclast differentiation. MiTF is induced during osteoclastogenesis by both M-CSF, the cytokine responsible for the proliferation of osteoclast progenitors and their commitment towards an osteoclast fate, and RANKL, which induces the differentiation of osteoclasts through RANK signalling. M-CSF induces MiTF through the MAPK/ERK pathway, while RANKL signalling acts through the TAK1/p38 MAPK pathway. In parallel, RANKL also induces the expression of NFATc1, the other transcription factor essential for osteoclast differentiation. The MITF-PU.1 complex interacts with NFATc1 at osteoclast target gene promoters to initiate and maintain the expression of target genes. These genes encode markers of osteoclast differentiation, transmembrane proteins involved in the fusion of osteoclast precursors and enzymes involved in bone resorption
